Pcr4 (pcr4, PA1702); also called pcr4

Organism: Pseudomonas aeruginosa PAO1
Location: Extracellular
General function: protein secretion by the type III secretion system, protein secretion by the type III secretion system
Specific function: protein binding, protein binding

Gene Ontology:
Function: protein binding; protein binding
Process: protein secretion by the type III secretion system; protein secretion by the type III secretion system